Inositol phosphate metabolism in Corynebacterium striatum
Subsystem of iCstr1116FB23 (BioModels MODEL2304270004), a genome-scale metabolic model of Corynebacterium striatum. It holds 3 reactions and 4 genes.

reaction | equation | compartment | EC | gene rule | PMID
MI1PP: Myo-inositol 1-phosphatase | H2O + 1D-myo-Inositol 1-phosphate => Myo-Inositol + Phosphate | default | 3.1.3.25 | I6I73_11865 or I6I73_00505 or I6I73_03750 | -
INOSTO: Myo-Inositol:oxygen oxidoreductase | Myo-Inositol + O2 <=> D-Glucuronate + H2O + H+ | default | 1.13.99.1 | - | -
TPI: Triose-phosphate isomerase | Dihydroxyacetone phosphate <=> Glyceraldehyde 3-phosphate | default | 5.3.1.1 | I6I73_01675 | -

Genes: I6I73_11865, I6I73_00505, I6I73_03750, I6I73_01675